Regulon: HypR2 regulon
Species: Paracoccus denitrificans PD1222
Database: RegPrecise 3
Biological process: Proline and 4-hydrohyproline utilization
Effector: 4-hydroxyproline
Regulator family: GntR/Others
Regulator locus tag: Pden_1183
Regulog: HypR2 - Rhodobacterales
Regulator type: Transcription factor
Size: 3 genes in 2 operons
Method: comparative genomics reconstruction; positions are relative to the first gene's start codon

Regulated operons:
Operon hypY-COG2423
  Site: TATAGTATACGAAA at -50 (score 4.3)
  hypY (Pden_1184): Proline racemase /4-hydroxyproline epimerase (EC 5.1.1.8)
  COG2423 (Pden_1185): Predicted ornithine cyclodeaminase, mu-crystallin homolog
Operon hypR2
  Site: TTTCGTATACTATA at -178 (score 4.3)
  hypR2 (Pden_1183): Predicted regulator for proline and hydrohyproline utilization, GntR family
